BRD4 pathway in acute myeloid leukemia (AML) cells
Targeting Cancer Cells with BET Bromodomain Inhibitors. Yali Xu, et al. Cold Spring Harb Perspect Med. 2017 Jul;7(7):a026674. PMC5495050, Figure 3

The BRD4 pathway in acute myeloid leukemia (AML) cells. In AML cells, BRD4 is recruited to lineage-specific enhancers and promoters by acetylated histones and transcription factors (TFs), which are acetylated by p300. BRD4 will then recruit several proteins to regions through direct physical interaction, including NSD3/CHD8, the Mediator complex, and p-TEFb, which promotes transcriptional activation. BET bromodomain inhibitors will release BRD4 from chromatin along with its cofactors to suppress transcription. Because many BRD4-occupied enhancers are located at distal upstream or downstream sites, several of these activities are occurring at a distance from the target gene promoter.

Text mining of the figure suggests these Homo sapiens genes: CHD8, NSD3, BRD4, TEF, FLI1, ERG, MYC, CDK6
